A KEGG ortholog group

## Reactions catalysed
* Protein asparagine + G00008 <=> Dolichyl diphosphate + G00009 (R05976)

## Pathways
* N-Glycan biosynthesis (map00510)
* Various types of N-glycan biosynthesis (map00513)
* Metabolic pathways (map01100)
* Protein processing in endoplasmic reticulum (map04141)

## Modules
* N-glycosylation by oligosaccharyltransferase (M00072)

## Functional classification
* KEGG Orthology (KO) > Brite Hierarchies > Protein families: signaling and cellular processes > Transporters
* Transporters > Solute carrier family (SLC) > SLC58: MagT-like magnesium transporter
* Glycosyltransferase reactions [br08203.html] > N-Acetylglucosaminyltransferase reactions

The ortholog described above: dolichyl-diphosphooligosaccharide---protein glycosyltransferase subunit 3/6
KEGG ortholog K12669
Symbol: OST3_6

## Genes in model organisms
* Homo sapiens (human): TUSC3
* Saccharomyces cerevisiae (budding yeast): OST6, OST3
* Rattus norvegicus (rat): Tusc3
* Danio rerio (zebrafish): tusc3
* Schizosaccharomyces pombe (fission yeast): ost3

## Cross-references
* GO: 0008250
* TC: 1.A.76.1 9.B.142.3

## References
* Chavan M et al. Subunits of the translocon interact with components of the oligosaccharyl transferase complex. J Biol Chem 280:22917-24 (2005) doi:10.1074/jbc.M502858200
